# MYC (part 1 of 2)
Organism: Homo sapiens
Identifier: P01106
Protein name: Myc proto-oncogene protein

Regulation collected from pathway and interaction resources:
- GSK3B (Glycogen synthase kinase-3 beta) inhibits (majority of sources) or activates MYC [ACSN, BEL-Large-Corpus, ELM, HINT, HPRD, HPRD-phos, KEGG, NetworKIN, PhosphoNetworks, PhosphoPoint, PhosphoSite, REACH, RLIMS-P, SIGNOR, SPIKE, SignaLink3, Sparser, Wang, iPTMnet, phosphoELM; PMID 10671551, 11274345, 12040186, 12615961, 16039586, 16371461, 16611981, 17052453, 17444818, 18455992, 19575820, 19797085, 20080742, 20537194, 14563837, 19131971, 20713710, 18669648, 19651622, 20068231, 2663470, 11877389, 16247449, 8247524, 11018017, 15150404, 17081983, 17570479, 15212693, 16023596, 16855632, 18408012, 18463697, 18679417, 20543859, 20604938, 21113395, 21646472, 21793804, 22461507, 22481935, 22735579, 22893788, 23300995, 23668310, 23964270, 24265759, 24662831, 24703688, 25333250, 25647305, 26644860, 26751215, 27684546, 27923829, 29105817, 29229669, 29258530, 30003124, 30037819, 30914792, 31311847, 31638140, 32102485, 32365809, 32434218, 33012625, 33375682, 33541412, 33568357, 33627622, 34064895, 34289988, 20399964, 21071413, 23331499]
- MAX (Protein max) activates MYC [BioGRID, DIP, HINT, HPRD, HuRI, IntAct, Lit-BM-17, SIGNOR, SPIKE, Wang; PMID 12821782, 12824180, 19623651, 23816886, 25522242, 9680483, 12660246, 16606833, 8266081, 9708738, 10229200, 10319872, 10465786, 10593926, 10918583, 12391307, 12553908, 12584560, 12706874, 14749374, 16352593, 16410719, 17157259, 17314511, 17353931, 17418410, 2006410, 20691906, 21807113, 27859590, 31260268, 33961781, 34591642, 37407816, 7565735, 8224841, 9184233, 9528857, 9886493, 17072308, 18620061, 20936779, 21988832, 24951594, 26267534, 32296183, 10611234, 15572685, 16140957, 16287840, 16596619, 16705173, 17289033, 17471507, 17643117, 17700062, 18003922, 19578763, 20382893, 20946988, 21150319, 25609649, 26496610, 27705803, 8425218, 17145710]
- MAPK10 (Mitogen-activated protein kinase 10) acts on MYC [HPRD, PhosphoSite, phosphoELM; PMID 10551811, 10706881, 10713166, 10866684, 11018017, 11904304, 14563837, 15103331, 15150404, 15210690, 15467756, 15673569, 16452238, 16537924, 16855632, 17157259, 17310999, 18408012, 19028839, 19131971, 21441954, 21808024, 22025562, 23318434, 23716601, 24030976, 24998853, 25109329, 25522242, 25944903, 26687678, 27213815, 27239040, 27684546, 27795300, 33461590, 33520979, 33541412, 33627622, 34192548, 34289988, 34504649, 8386367]
- DVL1 (Segment polarity protein dishevelled homolog DVL-1) acts on MYC [ACSN; PMID 11274345, 11929833, 15576399, 15768032, 15806138, 16007074, 16039586, 16169192, 16510874, 17050667, 17143292, 17291450, 17439715, 18347071, 18627596, 19619488, 19623618, 20006983, 20122174, 20530697, 20920541, 21285352, 21767405, 22290435, 22705350, 22761862, 23306204, 23343194, 8545107]
- DVL3 (Segment polarity protein dishevelled homolog DVL-3) activates MYC [ACSN, Wang; PMID 11274345, 11929833, 15576399, 15768032, 15806138, 16007074, 16039586, 16169192, 16510874, 17050667, 17143292, 17291450, 17439715, 18347071, 18627596, 19619488, 19623618, 20006983, 20122174, 20530697, 20920541, 21285352, 21767405, 22290435, 22705350, 22761862, 23306204, 23343194, 8545107]
- JUN (Transcription factor Jun) inhibits MYC [ACSN, Wang; PMID 11274345, 11929833, 15576399, 15768032, 15806138, 16007074, 16039586, 16169192, 16510874, 17050667, 17143292, 17291450, 17439715, 18347071, 18627596, 19619488, 19623618, 20006983, 20122174, 20530697, 20920541, 21285352, 21767405, 22290435, 22705350, 22761862, 23306204, 23343194, 8545107]
- CTNNB1 (Catenin beta-1) activates MYC [ACSN, HINT, InnateDB, Wang; PMID 11955436, 11967263, 12051714, 15576399, 15810077, 16039586, 16940750, 17143292, 17306568, 17666529, 19619488, 19623618, 19751508, 21151179, 21285352, 22270359, 22290435, 22761862, 22943793, 23343194, 7542250, 8666229, 16007074, 16574648, 18593917, 19652203]
- EP300 (Histone acetyltransferase p300) inhibits MYC [ACSN, HINT, HPRD, SPIKE, Wang; PMID 11804596, 12660246, 15522869, 15576399, 16039586, 17143292, 17306568, 17666529, 19407812, 19619488, 19623618, 21151179, 21285352, 22290435, 22761862, 23343194, 16126174, 16287840, 17157259, 36708875, 12776737, 17145710]
- FBXW7 (F-box/WD repeat-containing protein 7) inhibits (majority of sources) or activates MYC [BioGRID, HINT, HPRD, IntAct, LMPID, REACH, SIGNOR, SPIKE, Wang; PMID 15150404, 15498494, 20970423, 31569395, 32047362, 33821962, 36746261, 15103331, 17157259, 20848231, 23750012, 23791182, 28007894, 32345600, 35089787, 16023596, 35512704, 15992821, 23668310, 20852628, 17145710, 20399964]
- LEF1 (Lymphoid enhancer-binding factor 1) activates MYC [ACSN, Wang; PMID 11955436, 11967263, 12051714, 15576399, 15810077, 16039586, 16940750, 17143292, 17306568, 17666529, 19619488, 19623618, 19751508, 21151179, 21285352, 22270359, 22290435, 22761862, 22943793, 23343194, 7542250, 8666229]
- TCF3 (Transcription factor E2-alpha) activates MYC [ACSN, Wang; PMID 11955436, 11967263, 12051714, 15576399, 15810077, 16039586, 16940750, 17143292, 17306568, 17666529, 19619488, 19623618, 19751508, 21151179, 21285352, 22270359, 22290435, 22761862, 22943793, 23343194, 7542250, 8666229]
- TCF4 (Transcription factor 4) activates MYC [ACSN, Wang; PMID 11955436, 11967263, 12051714, 15576399, 15810077, 16039586, 16940750, 17143292, 17306568, 17666529, 19619488, 19623618, 19751508, 21151179, 21285352, 22270359, 22290435, 22761862, 22943793, 23343194, 7542250, 8666229]
- CDK2 (Cyclin-dependent kinase 2) activates MYC [NetworKIN, REACH, RLIMS-P, SIGNOR, SPIKE, Sparser, dbPTM; PMID 17570479, 20445224, 20807678, 22348395, 29896817, 31431461, 33260316, 33356836, 35039060, 19966300, 15103331, 17081983, 17558397, 18669648, 20713526, 8386367]
- CHUK (Inhibitor of nuclear factor kappa-B kinase subunit alpha) activates MYC [ACSN, HINT, PhosphoPoint, PhosphoSite, Sparser, Wang; PMID 15576399, 16039586, 17143292, 17306568, 17666529, 19619488, 19623618, 21151179, 21285352, 22290435, 22761862, 23343194, 15808510, 21575199, 33461590]
- MAPK1 (Mitogen-activated protein kinase 1) activates MYC [BEL-Large-Corpus, BioGRID, HINT, HPRD, InnateDB, KEGG, KEGG-MEDICUS, NetworKIN, PhosphoNetworks, PhosphoSite, REACH, RLIMS-P, SIGNOR, Sparser, Wang, phosphoELM; PMID 7957875, 15210690, 9207092, 10551811, 1651323, 17081983, 1748630, 17570479, 91332050, 15212693, 17251036, 27167001, 31679823, 8386367]
- CEBPB (CCAAT/enhancer-binding protein beta) acts on MYC [ACSN, BioGRID, CancerCellMap, HPRD, NetPath, Wang; PMID 15576399, 16039586, 17143292, 17306568, 17666529, 19619488, 19623618, 21151179, 21285352, 22290435, 22761862, 23343194, 12873812]
- HNF4A (Hepatocyte nuclear factor 4-alpha) acts on MYC [ACSN, SPIKE; PMID 15576399, 16039586, 17143292, 17306568, 17666529, 19619488, 19623618, 21151179, 21285352, 22290435, 22761862, 23343194, 17885207]
- CSNK2A1 (Casein kinase II subunit alpha) inhibits MYC [BioGRID, HPRD, HPRD-phos, PhosphoPoint, PhosphoSite, SIGNOR, iPTMnet, phosphoELM; PMID 12149649, 18669648, 19651622, 20068231, 2663470, 11018017, 11877389, 14563837, 15150404, 17081983, 8247524, 22025562]
- GCFC2 (Intron Large complex component GCFC2) acts on MYC [ACSN; PMID 15576399, 16039586, 17143292, 17306568, 17666529, 19619488, 19623618, 21151179, 21285352, 22290435, 22761862, 23343194]
- HNF1A (Hepatocyte nuclear factor 1-alpha) inhibits MYC [ACSN, Wang; PMID 15576399, 16039586, 17143292, 17306568, 17666529, 19619488, 19623618, 21151179, 21285352, 22290435, 22761862, 23343194]
- MAPK8 (Mitogen-activated protein kinase 8) activates MYC [HPRD, HPRD-phos, Kinexus, PhosphoPoint, PhosphoSite, SIGNOR, SPIKE, iPTMnet, phosphoELM; PMID 10551811, 1748630, 18669648, 18767875, 19651622, 20068231, 11243879, 15210690, 1651323, 17081983, 91332050, 16713569]
- TCF7 (Transcription factor 7) activates MYC [ACSN, Wang; PMID 15576399, 16039586, 17143292, 17306568, 17666529, 19619488, 19623618, 21151179, 21285352, 22290435, 22761862, 23343194]
- TCF7L1 (Transcription factor 7-like 1) activates MYC [ACSN, Wang; PMID 15576399, 16039586, 17143292, 17306568, 17666529, 19619488, 19623618, 21151179, 21285352, 22290435, 22761862, 23343194]
- TCF7L2 (Transcription factor 7-like 2) activates MYC [ACSN, Wang; PMID 15576399, 16039586, 17143292, 17306568, 17666529, 19619488, 19623618, 21151179, 21285352, 22290435, 22761862, 23343194]
- HDAC1 (Histone deacetylase 1) inhibits MYC [ACSN, HINT, Wang; PMID 15576399, 17666529, 19923891, 20682799, 21734722, 22290435, 22761862, 16287849, 18003922, 24951594, 26496610]
- HDAC2 (Histone deacetylase 2) inhibits MYC [ACSN, Lit-BM-17; PMID 15576399, 17666529, 19923891, 20682799, 21734722, 22290435, 22761862, 17314511, 20195357, 22286234]
- SKP2 (S-phase kinase-associated protein 2) inhibits (majority of sources) or activates MYC [BioGRID, HINT, HPRD, Lit-BM-17, SIGNOR, SPIKE, Wang; PMID 24259667, 35260179, 12769844, 16376880, 17157259, 12963825, 23277542, 26038816, 20852628, 17145710]
- CREBBP (Histone lysine acetyltransferase CREBBP) inhibits MYC [ACSN, HPRD, Lit-BM-17, Wang; PMID 15279786, 15522869, 17303408, 17660363, 18590585, 20144767, 7575488, 12776737, 16878156]
- GSK3A (Glycogen synthase kinase-3 alpha) inhibits MYC [ELM, HPRD, PhosphoNetworks, PhosphoPoint, PhosphoSite, REACH, SIGNOR, phosphoELM; PMID 14563837, 11018017, 11877389, 15150404, 17081983, 2663470, 8247524, 16023596, 29382851]
- MAPK3 (Mitogen-activated protein kinase 3) activates MYC [BEL-Large-Corpus, HPRD, InnateDB, KEGG-MEDICUS, PhosphoPoint, REACH, SIGNOR, SignaLink3, Wang; PMID 9155018, 15210690, 31944568, 32482868, 18463697, 18988627, 21071413, 23331499]
- MAPK9 (Mitogen-activated protein kinase 9) activates MYC [HPRD, PhosphoSite, SIGNOR, phosphoELM; PMID 11243879, 20140016, 25438055, 25893300, 26235622, 33928666, 34758313, 10551811]
- PPP2CA (Serine/threonine-protein phosphatase 2A catalytic subunit alpha isoform) activates MYC [ACSN, DEPOD, HINT, Wang; PMID 10026142, 10995457, 16680151, 18042541, 18559511, 19131971, 15048125, 25438055]
- PPP2CB (Serine/threonine-protein phosphatase 2A catalytic subunit beta isoform) inhibits MYC [ACSN, DEPOD, SIGNOR; PMID 10026142, 10995457, 16680151, 18042541, 18559511, 19131971, 15048125, 16987807]
- MTA1 (Metastasis-associated protein MTA1) inhibits MYC [ACSN, Wang; PMID 15576399, 17666529, 19923891, 20682799, 21734722, 22290435, 22761862]
- TRRAP (Transformation/transcription domain-associated protein) activates MYC [BioGRID, DIP, HINT, HPRD, IntAct, PhosphoPoint, SPIKE, Wang; PMID 11511539, 12660246, 9708738, 17353931, 35271311, 17145710, 20194507]
- KAT2A (Histone acetyltransferase KAT2A) activates MYC [ACSN, DIP, HINT, HPRD, Wang; PMID 11804596, 12660246, 15522869, 19407812, 16287840, 17967894]
- KAT2B (Histone acetyltransferase KAT2B) acts on MYC [ACSN, HINT, dbPTM; PMID 11804596, 12660246, 15522869, 19407812, 15572685, 16126174]
- PIM1 (Serine/threonine-protein kinase pim-1) activates MYC [PhosphoSite, REACH, SIGNOR, Sparser, iPTMnet; PMID 25749412, 27775704, 28505071, 29472550, 33801599, 25280219]
- PLK1 (Serine/threonine-protein kinase PLK1) activates MYC [ACSN, PhosphoSite, REACH, SIGNOR; PMID 18931676, 19270156, 19622404, 19686080, 25915540, 23887393]
- PPP2R5A (Serine/threonine-protein phosphatase 2A 56 kDa regulatory subunit alpha isoform) activates MYC [ACSN, Wang; PMID 10026142, 10995457, 16680151, 18042541, 18559511, 19131971]
- PPP2R5D (Serine/threonine-protein phosphatase 2A 56 kDa regulatory subunit delta isoform) inhibits MYC [ACSN, Wang; PMID 10026142, 10995457, 16680151, 18042541, 18559511, 19131971]
- PTPA (Serine/threonine-protein phosphatase 2A activator) acts on MYC [ACSN; PMID 10026142, 10995457, 16680151, 18042541, 18559511, 19131971]
- FOXM1 (Forkhead box protein M1) activates MYC [SPIKE, Wang; PMID 10567581, 11391529, 16965535, 17141659, 17655499]
- NMI (N-myc-interactor) inhibits MYC [BioGRID, HINT, HPRD, Lit-BM-17, MPPI, SPIKE, Wang; PMID 10597290, 11916966, 8668343, 9781816, 17145710]
- PAK2 (Serine/threonine-protein kinase PAK 2) inhibits MYC [BioGRID, InnateDB, NCI-PID, PhosphoSite, REACH, RLIMS-P, SIGNOR, Wang, iPTMnet, phosphoELM; PMID 16081735, 14749374, 22020439, 25326649, 29695509]
- PIN1 (Peptidyl-prolyl cis-trans isomerase NIMA-interacting 1) activates MYC [BioGRID, DIP, HINT, IntAct, LMPID, REACH, SIGNOR, Wang; PMID 15048125, 26655473, 19131971, 30723410, 23716601]
- TP53 (Cellular tumor antigen p53) acts on MYC [ACSN; PMID 20066118, 20182602, 20457558, 21340684, 6396087]
- YY1 (Transcriptional repressor protein YY1) activates MYC [ACSN, HINT, HPRD, InnateDB, Lit-BM-17, Wang; PMID 18490439, 19219071, 2191300, 15805285, 8266081]
- CDK5 (Cyclin-dependent kinase 5) acts on MYC [HPRD, PhosphoSite, REACH, RLIMS-P, Sparser, phosphoELM; PMID 18408012, 27463676, 30205044, 33396266]
- CIP2A (Protein CIP2A) acts on MYC [HINT, HPRD, REACH; PMID 17632056, 25833693, 19470954, 33038488]
- CSNK2A2 (Casein kinase II subunit alpha') acts on MYC [HPRD, HPRD-phos, PhosphoPoint, PhosphoSite, iPTMnet, phosphoELM; PMID 18669648, 19651622, 20068231, 2663470]
- FUBP1 (Far upstream element-binding protein 1) activates MYC [ACSN, SPIKE; PMID 18490439, 19219071, 2191300, 15502847]
- HUWE1 (E3 ubiquitin-protein ligase HUWE1) activates MYC [ACSN, BioGRID, SPIKE, Wang; PMID 16969074, 26279298, 34761308, 16915296]
- KAT5 (Histone acetyltransferase KAT5) activates MYC [BioGRID, HPRD, SPIKE; PMID 34650217, 12776177, 15572685, 19150978]
- SMARCB1 (SWI/SNF-related matrix-associated actin-dependent regulator of chromatin subfamily B member 1) activates MYC [HINT, HPRD, Lit-BM-17, SPIKE; PMID 10319872, 14559996, 14964309, 19234532]
- SP1 (Transcription factor Sp1) activates MYC [BioGRID, HINT, HPRD, SPIKE, Wang; PMID 11274368, 15780936, 17418410, 16713569]
- ZBTB16 (Zinc finger and BTB domain-containing protein 16) activates MYC [REACH, SPIKE; PMID 19444914, 14645547, 18246121, 19723763]
- CDK1 (Cyclin-dependent kinase 1) acts on MYC [HPRD, NetworKIN, PhosphoPoint, Sparser; PMID 1748630, 17570479, 16139224]
- CDK9 (Cyclin-dependent kinase 9) inhibits MYC [HINT, SIGNOR, Sparser; PMID 11673469, 30415952, 31311847]
- CDKN2A (Tumor suppressor ARF) inhibits MYC [HINT, HPRD, SPIKE; PMID 16410719, 15361884, 16915296]
- CDKN2A (Cyclin-dependent kinase inhibitor 2A) inhibits MYC [HINT, HPRD, SPIKE; PMID 16410719, 15361884, 16915296]
- E2F1 (Transcription factor E2F1) activates MYC [ACSN, SPIKE, Wang; PMID 11564866, 90001421, 18319725]
- E2F4 (Transcription factor E2F4) inhibits MYC [ACSN, SPIKE, Wang; PMID 11564866, 12150994, 18319725]
- ENO1 (Alpha-enolase) inhibits MYC [ACSN, Wang; PMID 18490439, 19219071, 2191300]
- MAPK7 (Mitogen-activated protein kinase 7) activates MYC [HPRD, PhosphoPoint, PhosphoSite, SPIKE, Sparser; PMID 9461566, 33504580, 22046506]
- MYCBP (c-Myc-binding protein) activates (majority of sources) or inhibits MYC [HINT, HPRD, Lit-BM-17, SPIKE, Wang; PMID 12223483, 9797456, 20562918]
- MYCBP2 (E3 ubiquitin-protein ligase MYCBP2) inhibits MYC [DIP, HPRD, Lit-BM-17, SIGNOR; PMID 9689053, 26517351, 32814769]
- NFKB1 (Nuclear factor NF-kappa-B p105 subunit) activates MYC [ACSN, Wang; PMID 18490439, 19219071, 2191300]
- NOTCH1 (Neurogenic locus notch homolog protein 1) inhibits (majority of sources) or activates MYC [ACSN, Wang; PMID 18490439, 19219071, 2191300]
- RELA (Transcription factor p65) inhibits MYC [BioGRID, HINT, HPRD, SPIKE, Wang; PMID 12027803, 21131967, 16713569]
- USP28 (Ubiquitin carboxyl-terminal hydrolase 28) inhibits (majority of sources) or activates MYC [BioGRID, SIGNOR, SPIKE, Wang; PMID 23389829, 17558397, 19680264]
- ABL1 (Tyrosine-protein kinase ABL1) activates MYC [PhosphoSite, REACH, RLIMS-P, SIGNOR, Sparser; PMID 23318434, 32171747]
- AKT1 (RAC-alpha serine/threonine-protein kinase) inhibits (majority of sources) or activates MYC [ACSN, Wang; PMID 17942906, 9804616]
- AXIN1 (Axin-1) activates MYC [IntAct, SPIKE, Wang; PMID 19131971, 20399964]
- CALM1 (Calmodulin-1) acts on MYC [BioGRID, Sparser; PMID 27926480, 31861674]
- CDK4 (Cyclin-dependent kinase 4) acts on MYC [HINT, Lit-BM-17, PhosphoPoint; PMID 22094256, 21988832]
- CDR2 (Cerebellar degeneration-related protein 2) activates MYC [InnateDB, Lit-BM-17, SIGNOR; PMID 10465786, 20383333]
- CSNK1A1 (Casein kinase I isoform alpha) inhibits MYC [PhosphoSite, RLIMS-P, SIGNOR, Sparser; PMID 22025562, 29793495]
- CUL1+FBXW7+RBX1+SKP1 complex inhibits MYC [SPIKE; PMID 10706881, 16989775]
- E2F2 (Transcription factor E2F2) activates MYC [ACSN, SPIKE, Wang; PMID 11564866, 18319725]
- E2F3 (Transcription factor E2F3) activates MYC [ACSN, SPIKE, Wang; PMID 11564866, 18319725]
- E2F5 (Transcription factor E2F5) inhibits MYC [ACSN, SPIKE, Wang; PMID 12150994, 18319725]
- E2F6 (Transcription factor E2F6) activates MYC [ACSN, SPIKE; PMID 12004135, 18319725]
- ELAVL1 (ELAV-like protein 1) inhibits (majority of sources) or activates MYC [SPIKE, Wang; PMID 18519672, 19574298]
- HDAC3 (Histone deacetylase 3) inhibits MYC [BioGRID, Wang; PMID 18483244, 22002311]
- KMT2A (Histone-lysine N-methyltransferase 2A) activates MYC [SPIKE; PMID 16510874, 20677832]
- NFATC1 (Nuclear factor of activated T-cells, cytoplasmic 1) acts on MYC [ACSN; PMID 19218564, 20516082]
- PIM2 (Serine/threonine-protein kinase pim-2) acts on MYC [PhosphoSite, REACH, Sparser, iPTMnet; PMID 25749412, 33801599]
- RPL11 (Large ribosomal subunit protein uL5) inhibits MYC [SPIKE; PMID 21118123, 17599065]
- STAT3 (Signal transducer and activator of transcription 3) activates MYC [ACSN, Wang; PMID 15810077, 22943793]
- AGER (Advanced glycation end product-specific receptor) acts on MYC [HPRD, PhosphoPoint; PMID 10421840]
- ARID4B+BRMS1+HDAC1+HDAC2+ING1+ING2+RBBP4+RBBP7+RBP1+SAP18+SAP30+SIN3A+SUDS3 complex inhibits MYC [SPIKE; PMID 20574448]
- ATAD2 (ATPase family AAA domain-containing protein 2) activates MYC [SPIKE; PMID 19843847]
- AURKB (Aurora kinase B) activates MYC [REACH, SIGNOR, Sparser; PMID 32049046]
- BAZ1B+CHEBI:18111+DDX21+DEK+ERCC6+MYBBP1A+MYO1C+SF3B1+SMARCA5 complex activates MYC [SIGNOR; PMID 25883140]
- BCL2 (Apoptosis regulator Bcl-2) activates MYC [HPRD, RLIMS-P, Wang; PMID 15210690]
- BRD4 (Bromodomain-containing protein 4) inhibits MYC [REACH, SIGNOR, Sparser; PMID 32482868]
- BTRC+CUL1+SKP1 complex activates MYC [SIGNOR; PMID 20852628]
- CCT2+CCT3+CCT4+CCT5+CCT6A+CCT7+CCT8+TCP1 complex activates MYC [SIGNOR; PMID 36185250]
- CDC73 (Parafibromin) inhibits (majority of sources) or activates MYC [SPIKE, Wang; PMID 18987311]
- CEBPA (CCAAT/enhancer-binding protein alpha) inhibits MYC [CancerCellMap, HPRD, KEGG, NetPath, Wang; PMID 12873812]
- COPS5 (COP9 signalosome complex subunit 5) activates MYC [SPIKE; PMID 18926707]
- CRBN+CUL4A+DDB1+RBX1 complex inhibits MYC [SIGNOR; PMID 20551172]
- CREB1 (Cyclic AMP-responsive element-binding protein 1) activates MYC [SPIKE; PMID 20864035]
- CSNK2A1+CSNK2B complex activates MYC [SPIKE; PMID 12149649]
- CUL1+FBXW7+SKP1 complex inhibits MYC [SIGNOR; PMID 20852628]
- CUL1+SKP1+SKP2 complex inhibits MYC [SIGNOR; PMID 20852628]
- DOT1L (Histone-lysine N-methyltransferase, H3 lysine-79 specific) activates MYC [SIGNOR; PMID 26199140]
- DYRK1A (Dual specificity tyrosine-phosphorylation-regulated kinase 1A) inhibits MYC [REACH, RLIMS-P, SIGNOR, Sparser; PMID 24901999]
- E2F4+SMAD3 complex inhibits MYC [SPIKE; PMID 16959612]
- ESR1 (Estrogen receptor) activates MYC [SPIKE, Wang; PMID 3677090]
- FBXL14 (F-box/LRR-repeat protein 14) inhibits MYC [SIGNOR; PMID 27923907]
- HBP1 (HMG box-containing protein 1) inhibits MYC [Lit-BM-17, SPIKE; PMID 20008325]
- HECTD4 (Probable E3 ubiquitin-protein ligase HECTD4) inhibits MYC [SIGNOR; PMID 32814769]
- HNRNPK (Heterogeneous nuclear ribonucleoprotein K) activates MYC [SPIKE; PMID 8349701]
- JAK2 (Tyrosine-protein kinase JAK2) activates MYC [SIGNOR; PMID 12370803]
- MAP2K1 (Dual specificity mitogen-activated protein kinase kinase 1) acts on MYC [HPRD, PhosphoPoint; PMID 7957875]
- MAPK14 (Mitogen-activated protein kinase 14) activates MYC [NetworKIN, Wang; PMID 17570479]
- MOK (MAPK/MAK/MRK overlapping kinase) acts on MYC [HPRD, PhosphoPoint; PMID 10421840]
- MYB (Transcriptional activator Myb) activates (majority of sources) or inhibits MYC [SPIKE, Wang; PMID 15082531]
- NSD3 (Histone-lysine N-methyltransferase NSD3) activates MYC [SIGNOR; PMID 28205554]
- PARP10 (Protein mono-ADP-ribosyltransferase PARP10) inhibits MYC [HPRD, Wang; PMID 15674325]
- PPP2CA+PPP2R5A+PTPA complex activates MYC [SPIKE; PMID 20399964]
- PUF60 (Poly(U)-binding-splicing factor PUF60) inhibits MYC [SPIKE; PMID 20420426]
- RAF1 (RAF proto-oncogene serine/threonine-protein kinase) acts on MYC [BioGRID, HINT, HPRD, PhosphoPoint, PhosphoSite, dbPTM; PMID 9315742]
- RB1 (Retinoblastoma-associated protein) inhibits MYC [BioGRID, HINT, HPRD, Wang; PMID 7838535]
- RBL1 (Retinoblastoma-like protein 1) inhibits MYC [HPRD, Wang; PMID 8076603]
- RLIM (E3 ubiquitin-protein ligase RLIM) inhibits MYC [REACH, SIGNOR; PMID 27684546]
- RNF115 (E3 ubiquitin-protein ligase RNF115) inhibits MYC [SIGNOR; PMID 22844532]
- SARS1 (Serine--tRNA ligase, cytoplasmic) inhibits MYC [SIGNOR; PMID 24940000]
- STAT1 (Signal transducer and activator of transcription 1-alpha/beta) inhibits (majority of sources) or activates MYC [SPIKE, Wang; PMID 10637230]
- TRAF6 (TNF receptor-associated factor 6) inhibits MYC [SIGNOR; PMID 35045331]
- TRIM32 (E3 ubiquitin-protein ligase TRIM32) inhibits MYC [SIGNOR; PMID 19269368]
- TRPC4AP (Short transient receptor potential channel 4-associated protein) inhibits MYC [SIGNOR; PMID 20551172]
- USP13 (Ubiquitin carboxyl-terminal hydrolase 13) activates MYC [SIGNOR; PMID 27923907]
- ZHX2 (Zinc fingers and homeoboxes protein 2) acts on MYC [dbPTM; PMID 9315742]
- Signalling regulators without a cited paper, each activates MYC: ALK, HGF, IL15, IL2, IL2RA, IL2RB, IL2RG, IL5, INS, JAK1, JAK3, JUND, JUP, LCK, MAP3K5, MAPK11, MAPK12, MAPK13, NCOA3, NR0B2, NR1H3, NR2F1, PIK3CA, PIK3R1, RAC1, RPS6KB1, RXRA, SMAD4, STAM, STAM2, STAT2, STAT4, STAT6, STK11, TFDP1, TFDP2, TNIK [Wang]; EPHB2 [KEGG]; RPS6KA5 [KEGG-MEDICUS]
- Signalling regulators without a cited paper, each inhibits MYC: CDKN1A, CTBP1, CTCF, EIF4E, JPT2, NCOR1, PPARA, RANBP3, RBL2, SIN3A, SKI, SMARCA2, TLE1, TLE5, TRIM28 [Wang]; SIRT6 [KEGG]
- Signalling regulators without a cited paper, each acts on MYC: IKBKB, PIM3 [PhosphoSite]; MTOR [HPRD, PhosphoSite, phosphoELM]
- MYC (Myc proto-oncogene protein) represses transcription of MYC [ExTRI, FANTOM4, HTRI, HTRIdb, RegNetwork, TFactS, TRED, DoRothEA confidence A; PMID 10467407, 10606235, 10625678, 10657901, 10672043, 10681589, 10684947, 10835425, 10931834, 10945639, 11009078, 11085504, 11114727, 11180404, 11306700, 11389443, 11511535, 11593411, 11777933, 11799123, 11916966, 12353235, 12628347, 12747840, 12757710, 12821782, 12832487, 12880944, 1321271, 14506152, 14519204, 14523011, 14716294, 15067010, 15073177, 15250723, 15286719, 15530864, 15576399, 15665468, 15735755, 15866886, 15988031, 16091746, 16107691, 16204065, 16357214, 1637556, 16382048, 16428936, 16596619, 16636146, 16706751, 16998799, 17093053, 17132729, 17341548, 17360752, 17519021, 17595061, 17699159, 1774959, 17974960, 17993259, 17996313, 18037408, 18059365, 18070418, 18218627, 18393360, 18490439, 18542060, 18806825, 18818322, 1896473, 18978814, 18983830, 18987311, 19002957, 19033198, 1915867, 19219071, 19385599, 19435876, 19497851, 19581307, 19609274, 19729955, 19846662, 2005901, 20133699, 20412594, 20454512, 20566697, 20581311, 20682043, 21505052, 21533051, 21573608, 21607323, 2182320, 2184192, 21908617, 21933022, 22084162, 22182413, 22207128, 22210745, 22286234, 22315222, 22384171, 22880082, 22904298, 23135913, 2320412, 23716601, 23792448, 23874874, 24038073, 24567369, 25043018, 2542967, 2657574, 2668846, 2903801, 3127392, 3308495, 3540591, 3856253, 6096815, 7700652, 7731690, 7860774, 7895500, 7925100, 8076602, 8076603, 8160706, 8164678, 8274141, 8352803, 8385351, 8502472, 8524267, 8637719, 8649389, 8701093, 9090124, 9119229, 9196053, 9294616, 9489489, 9596659, 9674700, 9774645, 9872993]
- NFKB1 complex induces transcription of MYC [ExTRI, GEREDB, NTNU.Curated, TFactS, TRRUST; PMID 11114727, 11306700, 12504005, 12783888, 12894581, 1515224, 16091746, 16260626, 1644814, 17018379, 17673602, 17944672, 18184402, 18566231, 19469019, 19766095, 21790895, 7869034, 8289784, 9596659]
- NFKB1+NFKB2 complex induces transcription of MYC [ExTRI, GEREDB, NTNU.Curated, TFactS, TRRUST; PMID 11114727, 11306700, 12504005, 12783888, 12894581, 1515224, 16091746, 16260626, 1644814, 17018379, 17673602, 17944672, 18184402, 18566231, 19469019, 19766095, 21790895, 7869034, 8289784, 9596659]
- NFKB1+REL complex induces transcription of MYC [ExTRI, GEREDB, NTNU.Curated, TFactS, TRRUST; PMID 11114727, 11306700, 12504005, 12783888, 12894581, 1515224, 16091746, 16260626, 1644814, 17018379, 17673602, 17944672, 18184402, 18566231, 19469019, 19766095, 21790895, 7869034, 8289784, 9596659]
- NFKB1+RELA complex induces transcription of MYC [ExTRI, GEREDB, NTNU.Curated, TFactS, TRRUST; PMID 11114727, 11306700, 12504005, 12783888, 12894581, 1515224, 16091746, 16260626, 1644814, 17018379, 17673602, 17944672, 18184402, 18566231, 19469019, 19766095, 21790895, 7869034, 8289784, 9596659]
- NFKB1+RELB complex induces transcription of MYC [ExTRI, GEREDB, NTNU.Curated, TFactS, TRRUST; PMID 11114727, 11306700, 12504005, 12783888, 12894581, 1515224, 16091746, 16260626, 1644814, 17018379, 17673602, 17944672, 18184402, 18566231, 19469019, 19766095, 21790895, 7869034, 8289784, 9596659]
- NFKB2 complex induces transcription of MYC [ExTRI, GEREDB, NTNU.Curated, TFactS, TRRUST; PMID 11114727, 11306700, 12504005, 12783888, 12894581, 1515224, 16091746, 16260626, 1644814, 17018379, 17673602, 17944672, 18184402, 18566231, 19469019, 19766095, 21790895, 7869034, 8289784, 9596659]
- NFKB2+REL complex induces transcription of MYC [ExTRI, GEREDB, NTNU.Curated, TFactS, TRRUST; PMID 11114727, 11306700, 12504005, 12783888, 12894581, 1515224, 16091746, 16260626, 1644814, 17018379, 17673602, 17944672, 18184402, 18566231, 19469019, 19766095, 21790895, 7869034, 8289784, 9596659]
- NFKB2+RELA complex induces transcription of MYC [ExTRI, GEREDB, NTNU.Curated, TFactS, TRRUST; PMID 11114727, 11306700, 12504005, 12783888, 12894581, 1515224, 16091746, 16260626, 1644814, 17018379, 17673602, 17944672, 18184402, 18566231, 19469019, 19766095, 21790895, 7869034, 8289784, 9596659]
- NFKB2+RELB complex induces transcription of MYC [ExTRI, GEREDB, NTNU.Curated, TFactS, TRRUST; PMID 11114727, 11306700, 12504005, 12783888, 12894581, 1515224, 16091746, 16260626, 1644814, 17018379, 17673602, 17944672, 18184402, 18566231, 19469019, 19766095, 21790895, 7869034, 8289784, 9596659]
- REL complex induces transcription of MYC [ExTRI, GEREDB, NTNU.Curated, TFactS, TRRUST; PMID 11114727, 11306700, 12504005, 12783888, 12894581, 1515224, 16091746, 16260626, 1644814, 17018379, 17673602, 17944672, 18184402, 18566231, 19469019, 19766095, 21790895, 7869034, 8289784, 9596659]
- RELA complex induces transcription of MYC [ExTRI, GEREDB, NTNU.Curated, TFactS, TRRUST; PMID 11114727, 11306700, 12504005, 12783888, 12894581, 1515224, 16091746, 16260626, 1644814, 17018379, 17673602, 17944672, 18184402, 18566231, 19469019, 19766095, 21790895, 7869034, 8289784, 9596659]
- RELA+RELB complex induces transcription of MYC [ExTRI, GEREDB, NTNU.Curated, TFactS, TRRUST; PMID 11114727, 11306700, 12504005, 12783888, 12894581, 1515224, 16091746, 16260626, 1644814, 17018379, 17673602, 17944672, 18184402, 18566231, 19469019, 19766095, 21790895, 7869034, 8289784, 9596659]
- RELB complex induces transcription of MYC [ExTRI, GEREDB, NTNU.Curated, TFactS, TRRUST; PMID 11114727, 11306700, 12504005, 12783888, 12894581, 1515224, 16091746, 16260626, 1644814, 17018379, 17673602, 17944672, 18184402, 18566231, 19469019, 19766095, 21790895, 7869034, 8289784, 9596659]
- REL+RELA complex induces transcription of MYC [ExTRI, GEREDB, NTNU.Curated, TFactS, TRRUST; PMID 11114727, 11306700, 12504005, 12783888, 12894581, 1515224, 16091746, 16260626, 1644814, 17018379, 17673602, 17944672, 18184402, 18566231, 19469019, 19766095, 21790895, 7869034, 8289784, 9596659]
- REL+RELB complex induces transcription of MYC [ExTRI, GEREDB, NTNU.Curated, TFactS, TRRUST; PMID 11114727, 11306700, 12504005, 12783888, 12894581, 1515224, 16091746, 16260626, 1644814, 17018379, 17673602, 17944672, 18184402, 18566231, 19469019, 19766095, 21790895, 7869034, 8289784, 9596659]
- ENO1 (Alpha-enolase) represses transcription of MYC [ExTRI, GOA, NTNU.Curated, SIGNOR, TRRUST; PMID 10082554, 10403782, 10528225, 10681589, 10802057, 11134351, 14506152, 17595061, 18070418, 18490439, 19846662, 2005901, 20412594, 20886042, 21559732, 23421821, 7880838, 9074493, 9119380]
- TCF7L2 (Transcription factor 7-like 2) induces transcription of MYC [DoRothEA-A, FANTOM4, GEREDB, HTRI, HTRIdb, IntAct, KEGG, KEGG-MEDICUS, NTNU.Curated, Pavlidis2021, TFactS, DoRothEA confidence A; PMID 11973610, 12095419, 12591729, 12799378, 12907606, 15576399, 15579438, 16204248, 17360646, 18852287, 19561604, 19784072, 19895682, 20133699, 20818421, 21533051, 24447505, 26947016, 9727977]
- CTNNB1 (Catenin beta-1) induces transcription of MYC [NTNU.Curated, Pavlidis2021, SIGNOR, TFactS, TRRUST; PMID 12095419, 12907606, 15576399, 15579438, 16510874, 17360646, 17724465, 18679417, 18852287, 19561604, 19662654, 19778454, 20300972, 21533051, 24447505, 9727977]
- NFKB1 (Nuclear factor NF-kappa-B p105 subunit) activates (majority of sources) or inhibits MYC [ExTRI, FANTOM4, GEREDB, NTNU.Curated, RegNetwork, TFactS, TRED, TRRUST, DoRothEA confidence A; PMID 11114727, 12504005, 12783888, 12894581, 1515224, 17018379, 17673602, 17944672, 18184402, 18566231, 19469019, 19766095, 21790895, 7869034, 8289784, 9596659]
- STAT3 (Signal transducer and activator of transcription 3) activates (majority of sources) or inhibits MYC [ARACNe-GTEx, ENCODE-proximal, ExTRI, FANTOM4, IntAct, KEGG, NTNU.Curated, RegNetwork, TFactS, TRED, TRRUST, DoRothEA confidence A; PMID 10464281, 15184887, 15469392, 17204573, 17959148, 18184402, 19259613, 19289167, 20067773, 20581311, 20654581, 21573184, 22317895, 22349830, 9325164, 9874564]
- RELA (Transcription factor p65) activates (majority of sources) or inhibits MYC [ExTRI, FANTOM4, NTNU.Curated, RegNetwork, TRED, TRRUST, DoRothEA confidence A; PMID 11114727, 12783888, 12894581, 17018379, 17673602, 17944672, 18184402, 18566231, 19469019, 19766095, 21790895, 7869034, 8289784, 9596659]
- FOSB+JUN complex induces transcription of MYC [ExTRI, GEREDB, NTNU.Curated, Pavlidis2021, TRRUST; PMID 11939505, 14523011, 1696944, 20410304, 2139817, 21607323, 21835891, 2463066, 2498162, 7654239, 8276360, 8490168, 9950153]
- FOSB+JUNB complex induces transcription of MYC [ExTRI, GEREDB, NTNU.Curated, Pavlidis2021, TRRUST; PMID 11939505, 14523011, 1696944, 20410304, 2139817, 21607323, 21835891, 2463066, 2498162, 7654239, 8276360, 8490168, 9950153]
- FOSB+JUND complex induces transcription of MYC [ExTRI, GEREDB, NTNU.Curated, Pavlidis2021, TRRUST; PMID 11939505, 14523011, 1696944, 20410304, 2139817, 21607323, 21835891, 2463066, 2498162, 7654239, 8276360, 8490168, 9950153]
- FOSL1+JUN complex induces transcription of MYC [ExTRI, GEREDB, NTNU.Curated, Pavlidis2021, TRRUST; PMID 11939505, 14523011, 1696944, 20410304, 2139817, 21607323, 21835891, 2463066, 2498162, 7654239, 8276360, 8490168, 9950153]
- FOSL1+JUNB complex induces transcription of MYC [ExTRI, GEREDB, NTNU.Curated, Pavlidis2021, TRRUST; PMID 11939505, 14523011, 1696944, 20410304, 2139817, 21607323, 21835891, 2463066, 2498162, 7654239, 8276360, 8490168, 9950153]
- FOSL1+JUND complex induces transcription of MYC [ExTRI, GEREDB, NTNU.Curated, Pavlidis2021, TRRUST; PMID 11939505, 14523011, 1696944, 20410304, 2139817, 21607323, 21835891, 2463066, 2498162, 7654239, 8276360, 8490168, 9950153]
- FOSL2+JUN complex induces transcription of MYC [ExTRI, GEREDB, NTNU.Curated, Pavlidis2021, TRRUST; PMID 11939505, 14523011, 1696944, 20410304, 2139817, 21607323, 21835891, 2463066, 2498162, 7654239, 8276360, 8490168, 9950153]
- FOSL2+JUNB complex induces transcription of MYC [ExTRI, GEREDB, NTNU.Curated, Pavlidis2021, TRRUST; PMID 11939505, 14523011, 1696944, 20410304, 2139817, 21607323, 21835891, 2463066, 2498162, 7654239, 8276360, 8490168, 9950153]
- FOSL2+JUND complex induces transcription of MYC [ExTRI, GEREDB, NTNU.Curated, Pavlidis2021, TRRUST; PMID 11939505, 14523011, 1696944, 20410304, 2139817, 21607323, 21835891, 2463066, 2498162, 7654239, 8276360, 8490168, 9950153]

Intercellular roles and location: intracellular
SIGNOR pathways: Acute Myeloid Leukemia; Cell cycle: G1/S phase transition; Cell cycle: G2/M phase transition; Colorectal Carcinoma; EGFR Signaling; GPCR_CRC; GPCR_HCC; Hepatocellular Tumor; LIF in PDAC; Nucleotide Biosynthesis; Pentose phosphate pathway; Prostate Cancer; Rhabdomyosarcoma; Thyroid cancer; WNT Signaling
NetPath pathways: Alpha6 Beta4 Integrin; Epidermal growth factor receptor (EGFR); Prolactin; Transforming growth factor beta (TGF-beta) receptor
SignaLink pathways: Receptor tyrosine kinase; TGF; WNT